small nucleolar RNA SNORD41
KEGG ortholog K26299
Symbol: SNORD41, U41

[Genes in model organisms]
* Homo sapiens (human): 124900351, SNORD41
* Mus musculus (house mouse): Gm25506
* Rattus norvegicus (rat): Snord41
